Pathway figure: Glypican-1 in regulating multiple cellular signaling pathways
Paper: Role of glypican-1 in regulating multiple cellular signaling pathways. Jiajia Pan, et al. Am J Physiol Cell Physiol. 2021 Nov 1;321(5):C846-C858. PMC8616591, F2
Possible Homo sapiens genes, matched automatically to the figure's text: AN, LRP6, LRP5, CTNNB1, ZNRF3, RNF43, GPC1, UST, LGR4, LGR5, LGR6

Caption: The potential role of GPC1 in regulating Wnt signaling pathway. A: at baseline without R-spondins (RSPOs), transmembrane E3 ubiquitin ligases (ZNRF3 or RNF43) reduce cell surface levels of Wnt receptors Frizzled (FZD) by direct ubiquitination, leading to limited Wnt signaling. B: as GPC3, GPC1 might serve as a Wnt coreceptor by directly binding to Wnt via HS chains and/or its core protein to potentiate downstream signaling. C and D: in addition, GPC1 might act as a RSPOs coreceptor to present RSPOs via HS chains in the absence or presence of LGRs. With LGRs, RSPO3 can bind simultaneously to LGRs and GPC1, and together present the RSPO3 to ZNRF3/RNF43, leading to the internalization and degradation of ZNRF3/RNF43. Membrane clearance of ZNRF3/RNF43 results in increased number of FZD at the cell membrane with the consequent enhanced Wnt cascades. Without LGRs, RSPO3 is presented by GPC1 alone to sufficiently induce Wnt signaling potentiating through a similar mechanism. GPC1, glypican-1; HS, heparan sulphate; LGRs, leucine-rich repeat-containing G-protein coupled receptors.
